One subsystem of Herrgård2008_MetabolicNetwork_Yeast (BioModels MODEL0072364382), a genome-scale metabolic model of Saccharomyces cerevisiae: 2 reactions.

1. malate synthase, EC 2.3.3.9
   Acetyl-CoA + Glyoxylate + H2O <-> CoA + H+ + L-Malate  (cytoplasm)

2. malate synthase, EC 2.3.3.9
   Acetyl-CoA + Glyoxylate + H2O <-> CoA + H+ + L-Malate  (cytoplasm)

Subsystem: Anaplerotic Reactions